ZSCAN25 (Homo sapiens): relations recorded in Comparative Toxicogenomics Database
This database curates links between chemicals and genes. Its gene-to-gene pairs are inferred by rule, often only because both genes are linked to the same chemical, so the cited papers may not show a direct effect.

ZSCAN25 is affected by CGP 52608 [PMID 28238834]; acrylamide [PMID 32763439]; aristolochic acid A [PMID 33212167]; benzo[a]pyrene [PMID 27901495]; butanal [PMID 26079696]; doxorubicin [PMID 29803840]; iron dichloride [PMID 35984750]; leflunomide [PMID 28988120]; pentanal [PMID 26079696]; sunitinib [PMID 31533062]; valproic acid [PMID 25979313]; zoledronic acid [PMID 20977926].
ZSCAN25 is in a complex with RORA.